Organism: Homo sapiens

Regulation collected from pathway and interaction resources:
1. MYCN (N-myc proto-oncogene protein) induces transcription of [this gene product] [HTRI, HTRIdb, DoRothEA confidence D; PMID 16093321]
2. Binding partners, no direction known: ATF4 [HPRD, SPIKE; PMID 16189514]; [this gene product] [HINT, HPRD; PMID 15661738, 11279105]

Intercellular roles and location: intracellular

Target: TREX2
Identifier: Q9BQ50
Protein name: Three prime repair exonuclease 2